Pathway or functional system: Riboflavin/FAD biosynthesis
Species: Bacteria and Archaea
Database: COG database 2024

Orthologous groups:
- RibE: 6,7-dimethyl-8-ribityllumazine synthase (Riboflavin synthase beta chain) (COG0054; category coenzyme transport and metabolism; PDB 1C2Y)
- RibB: 3,4-dihydroxy-2-butanone 4-phosphate synthase (COG0108; category coenzyme transport and metabolism; PDB 1G57)
- RibD1: Riboflavin biosynthesis protein RibD, pyrimidine deaminase domain (COG0117; category coenzyme transport and metabolism; PDB 2O7P)
- RibF: FAD synthase (COG0196; category coenzyme transport and metabolism; PDB 1MRZ)
- RibC: Riboflavin synthase alpha chain (COG0307; category coenzyme transport and metabolism; PDB 1I8D)
- TagD: Glycerol-3-phosphate cytidylyltransferase, cytidylyltransferase family (COG0615; category cell wall/membrane/envelope biogenesis; PDB 2B7L)
- RibA: GTP cyclohydrolase II (COG0807; category coenzyme transport and metabolism; PDB 2BZ0)
- Rfk: Archaeal CTP-dependent riboflavin kinase (COG1339; category coenzyme transport and metabolism; PDB 2OYN)
- ArfB: Creatinine amidohydrolase/FAPy deformylase (formamide hydrolase) (COG1402; category coenzyme transport and metabolism; PDB 1J2T)
- RibC2: Archaeal riboflavin synthase (COG1731; category coenzyme transport and metabolism; PDB 5IM5)
- RibD: Pyrimidine reductase, riboflavin biosynthesis (COG1985; category coenzyme transport and metabolism; PDB 2O7P)
- Gch31: Archaeal GTP cyclohydrolase III (COG2429; category nucleotide transport and metabolism; PDB 2QV6)
